Pyrimidine metabolism (PW002469)

Organism: Saccharomyces cerevisiae S288C
Source: YMDB

Proteins
Carbamoyl-phosphate synthase arginine-specific small chain (CPA1, YOR303W, P07258); Protein URA1 (URA2, YJL130C, P07259); Carbamoyl-phosphate synthase arginine-specific large chain (CPA2, YJR109C, P03965); CTP synthase 1 (URA7, YBL039C, P28274); CTP synthase 2 (URA8, YJR103W, P38627); Orotate phosphoribosyltransferase 1 (URA5, YML106W, P13298); Orotate phosphoribosyltransferase 2 (URA10, YMR271C, P30402); Orotidine 5'-phosphate decarboxylase (URA3, YEL021W, P03962); Dihydroorotase (URA4, YLR420W, P20051); Purine nucleoside phosphorylase (PNP1, YLR209C, Q05788); Putative uridine kinase YDR020C (DAS2, YDR020C, Q12084); Golgi apyrase (YND1, YER005W, P40009); Uridine kinase (URK1, YNR012W, P27515); Cytidine deaminase (CDD1, YLR245C, Q06549); Ribonucleoside-diphosphate reductase small chain 1 (RNR2, YJL026W, P09938); Nucleoside diphosphate kinase (YNK1, YKL067W, P36010); Ribonucleoside-diphosphate reductase large chain 1 (RNR1, YER070W, P21524); Thymidylate synthase (TMP1, YOR074C, P06785); Cytosine deaminase (FCY1, YPR062W, Q12178); Deoxycytidylate deaminase (DCD1, YHR144C, P06773); Thymidylate kinase (CDC8, YJR057W, P00572); Transposon Ty1-OL Gag-Pol polyprotein (TY1B-OL, YOL103W-B, Q12273); Deoxyuridine 5'-triphosphate nucleotidohydrolase (DUT1, YBR252W, P33317); Transposon Ty2-OR1 Gag-Pol polyprotein (TY2B-OR1, YOR192C-B, Q12113); Ribonucleoside-diphosphate reductase small chain 2 (RNR4, YGR180C, P49723); Dihydroorotate dehydrogenase (URA1, YKL216W, P28272); Thioredoxin reductase 1 (TRR1, YDR353W, P29509); Thioredoxin reductase 2, mitochondrial (TRR2, YHR106W, P38816); Uracil phosphoribosyltransferase (FUR1, YHR128W, P18562); Uridine nucleosidase (URH1, YDR400W, Q04179); Ribonucleoside-diphosphate reductase large chain 2 (RNR3, YIL066C, P21672)

Metabolites
L-Glutamine; Urea; Orotidylic acid; Ureidosuccinic acid; Uridine 5'-monophosphate; Cytidine; CDP; Dihydrofolic acid; Carbamoylphosphate; Flavin Mononucleotide; Ubiquinone Q1; Uracil; Adenosine triphosphate; Uridine; 5-Thymidylic acid; Iron(3+); Beta-Alanine; Deoxyuridine triphosphate; dTDP; dCMP; Uridine diphosphate glucose; Pyrophosphate; dUMP; L-Glutamic acid; Cytidine triphosphate; Uridine 5'-diphosphate; Uridine triphosphate; Iron(2+); L-Dihydroorotic acid; Phosphoribosyl pyrophosphate; Orotic acid; Cytidine monophosphate; UDP-D-glucose; Ammonium; 2'-Deoxycytidine; 2'-Deoxyguanosine; Thymidine; 2'-Deoxyuridine; GTP; Cytosine; dCTP; 2-deoxy-D-ribose; 2-deoxy-D-ribofuranose 1-phosphate; dGTP; dTTP; dUDP; Pseudouridine 5'-phosphate; potassium atom; hydron; Thymine; water; L-Aspartic acid; phosphate; Carbon dioxide; ADP; dCDP; N-Carbamoyl-L-aspartate; (S)-Dihydroorotate; Magnesium; Zinc; 4,5-Dihydroorotic acid; Potassium; Hydrogen carbonate; QH(2); 4Fe-4S; 5,10-methenyltetrahydrofolate mono-L-glutamate

Reactions of these enzymes among the pathway's metabolites
1. water + Adenosine triphosphate => Adenosine monophosphate + phosphate + hydron; enzyme: Golgi apyrase (YND1)
2. water + ADP => Adenosine monophosphate + phosphate + hydron; enzyme: Golgi apyrase (YND1)
3. Hydrogen carbonate + water + L-Glutamine + Adenosine triphosphate => ADP + phosphate + L-Glutamic acid + hydron + Carbamoylphosphate; enzyme: Protein URA1 (URA2)
4. Carbamoylphosphate + L-Aspartic acid => phosphate + hydron + N-Carbamoyl-L-aspartate; enzyme: Protein URA1 (URA2)
5. N-Carbamoyl-L-aspartate + hydron => water + 4,5-Dihydroorotic acid; enzyme: Dihydroorotase (URA4)
6. L-Aspartic acid + Carbamoylphosphate => Ureidosuccinic acid + phosphate + hydron; enzyme: Protein URA1 (URA2)
7. L-Aspartic acid => N-Carbamoyl-L-aspartate; enzyme: Protein URA1 (URA2)
8. Uridine triphosphate + Adenosine triphosphate + water + L-Glutamine => phosphate + L-Glutamic acid + hydron + ADP + Cytidine triphosphate; enzyme: CTP synthase 1 (URA7)
9. Uridine triphosphate + Adenosine triphosphate + Ammonium => phosphate + hydron + ADP + Cytidine triphosphate; enzyme: CTP synthase 1 (URA7)
10. water + L-Dihydroorotic acid <=> Ureidosuccinic acid + hydron; enzyme: Dihydroorotase (URA4)
11. Uridine 5'-diphosphate + water => phosphate + hydron + Uridine 5'-monophosphate; enzyme: Golgi apyrase (YND1)
12. water + hydron + 2'-Deoxycytidine => 2'-Deoxyuridine + Ammonium; enzyme: Cytidine deaminase (CDD1)
13. phosphate + 2'-Deoxyuridine <=> Uracil + 2-deoxy-D-ribofuranose 1-phosphate; enzyme: Purine nucleoside phosphorylase (PNP1)
14. water + hydron + Cytidine => Uridine + Ammonium; enzyme: Cytidine deaminase (CDD1)
15. Adenosine triphosphate + Uridine => hydron + ADP + Uridine 5'-monophosphate; enzyme: Uridine kinase (URK1)
16. Adenosine triphosphate + CDP <=> ADP + Cytidine triphosphate; enzyme: Nucleoside diphosphate kinase (YNK1)
17. Adenosine triphosphate + dCDP <=> ADP + dCTP; enzyme: Nucleoside diphosphate kinase (YNK1)
18. water + hydron + dCTP => Deoxyuridine triphosphate + Ammonium; enzyme: Deoxycytidylate deaminase (DCD1)
19. Deoxyuridine triphosphate + water => Pyrophosphate + dUMP + hydron; enzyme: Deoxyuridine 5'-triphosphate nucleotidohydrolase (DUT1)
20. dUMP + 5,10-methenyltetrahydrofolate mono-L-glutamate => Dihydrofolic acid + 5-Thymidylic acid; enzyme: Thymidylate synthase (TMP1)
21. Adenosine triphosphate + 5-Thymidylic acid <=> dTDP + ADP; enzyme: Thymidylate kinase (CDC8)
22. dTDP + Adenosine triphosphate <=> dTTP + ADP; enzyme: Nucleoside diphosphate kinase (YNK1)
23. 5-Thymidylic acid + Adenosine triphosphate <=> Adenosine diphosphate + dTDP; enzyme: Thymidylate kinase (CDC8)
24. Cytosine + water + hydron => Uracil + Ammonium; enzyme: Cytosine deaminase (FCY1)
25. water + hydron + dCMP <=> dUMP + Ammonium; enzyme: Deoxycytidylate deaminase (DCD1)
26. Pyrophosphate + Orotidylic acid <=> Orotic acid + Phosphoribosyl pyrophosphate; enzyme: Orotate phosphoribosyltransferase 1 (URA5), Orotate phosphoribosyltransferase 2 (URA10)
27. Orotic acid + Phosphoribosyl pyrophosphate => Pyrophosphate + Orotidylic acid; enzyme: Orotate phosphoribosyltransferase 2 (URA10)
28. hydron + Orotidylic acid => Carbon dioxide + Uridine 5'-monophosphate; enzyme: Orotidine 5'-phosphate decarboxylase (URA3)